MNXR182734: TrnRxn_cpd30705

Reaction: Glycyl-D-aspartic Acid [side 1] = Glycyl-D-aspartic Acid [side 2]
Mass and charge balanced. Transport between compartments.
Compounds:
- Glycyl-D-aspartic Acid (MNXM731372; seedM:cpd30705)

The same reaction in each source database:
- ModelSEED rxn39126 (TrnRxn_cpd30705): Glycyl-D-aspartic Acid [inside] = Glycyl-D-aspartic Acid [outside]
